The regulatory role of MACC1 in osteosarcoma progression
MACC1 Contributes to the Development of Osteosarcoma Through Regulation of the HGF/c-Met Pathway and Microtubule Stability. Jia Wen, et al. Front Cell Dev Biol. 2020;8:825. PMC7793648, F6

Model for the regulatory role of MACC1 in osteosarcoma progression. MACC1 promotes cell proliferation through the HGF/c-Met pathway, and contributes to the proliferation, migration, and angiogenesis of endothelial cells via the regulation of microtubule stability, which further promotes osteosarcoma progression.

Text mining of the figure suggests these Homo sapiens genes: PNMA1, HGF, MACC1
